IARS2: innate immunity interactions
Curated in InnateDB. Organism: Homo sapiens.

- ADRB2 interacts with IARS2 (physical association). coimmunoprecipitation, epithelial cell, embryonic kidney cell line, PMID 23798571